LCB5 (SGD:S000004250)
GO-CAM causal activity model. Organism: Saccharomyces cerevisiae S288C.

Annotated activities:
- LCB5 acts in calcium-mediated signaling [mutant phenotype: PMID 11278643]
- LCB5 acts in sphingolipid metabolic process [direct assay: PMID 9677363]
- LCB5 acts in response to heat [direct assay: PMID 11967828]
- LCB5 has sphingosine kinase activity [direct assay: PMID 9677363]
Other statements:
- LCB5 (located in Golgi apparatus) [direct assay: PMID 12493772]
- LCB5 (located in cytosol) [high throughput direct assay: PMID 26928762]
- LCB5 (located in membrane) [direct assay: PMID 12493772]
- LCB5 (located in nucleus) [high throughput direct assay: PMID 26928762]